Organism: Escherichia coli K-12 MG1655
Source: RegulonDB 14.5
Location: 957653-960095, forward strand
Promoter sequences: the transcription start is the capital letter

Genes in order:
1. serC (b0907): phosphoserine/phosphohydroxythreonine aminotransferase
2. aroA (b0908): 3-phosphoshikimate 1-carboxyvinyltransferase

Transcription units:
- serC, from promoter serCp2, start -74 from serC, sequence tttgccctcaacggttttactcattgcgatgtgtgtcactgaatgataaaaccgatagccAcaggaataatgtattacctg. Strong evidence, PMID 9171388.
- serC, from promoter serCp1 (sigma70), start -58 from serC, sequence ttactcattgcgatgtgtgtcactgaatgataaaaccgatagccacaggaataatgtattAcctgtggtcgcaatcgattg; activated by Lrp; repressed by CRP-cyclic-AMP. Strong evidence, PMID 9171388.
- serC, aroA, from promoter serCp1 (sigma70), start -58 from serC, sequence ttactcattgcgatgtgtgtcactgaatgataaaaccgatagccacaggaataatgtattAcctgtggtcgcaatcgattg; activated by Lrp; repressed by CRP-cyclic-AMP. Confirmed evidence, PMID 3518706, 8018734, 9171388.

Operon: serC-aroA
